ERMN (Homo sapiens): relations recorded in Comparative Toxicogenomics Database
Pathway Commons computed the links between genes from records about chemicals. Many just mean that two genes share a chemical or a treatment in the cited papers.

ERMN has its expression controlled by NOG [PMID 27188386].
ERMN is affected by all-trans-retinoic acid [PMID 33167477]; amiodarone [PMID 19774075]; arsenite(3-) [PMID 23974009]; benzene [PMID 19162166]; benzo[a]pyrene [PMID 27901495]; copper(II) sulfate [PMID 19549813]; dorsomorphin [PMID 27188386]; methylmercury chloride [PMID 28001369]; nickel atom [PMID 23195993, 25583101]; ozone [PMID 35430440]; valproic acid [PMID 26272509, 27188386, 28001369, 29154799]; vorinostat [PMID 27188386].